FZD9 (frizzled family receptor 9)
Signalling relations curated in SPIKE. Organism: Homo sapiens.

Member of: Frizzled (family)
Interacts with: MDFI (IP) [PMID 16189514, 16713569]